One subsystem of iECO111_1330, a genome-scale metabolic model of Escherichia coli O111:H- str. 11128: 15 reactions and 14 genes.

1. Hexadecanoate transport via proton symport
   H+ [periplasm] + Hexadecanoate (n-C16:0) [periplasm] -> H+ [cytosol] + Hexadecanoate (n-C16:0) [cytosol]
   Genes: fadL

2. 1-deoxy-d-xyluose transport
   1-deoxy-D-xylulose [extracellular space] <-> 1-deoxy-D-xylulose [periplasm]
   Genes: phoE or ompN or ompC

3. Chitobiose transport via PTS
   Chitobiose [periplasm] + Phosphoenolpyruvate [cytosol] -> Chitobiose-6-phosphate [cytosol] + Pyruvate [cytosol]
   Genes: chbA and chbB and chbC and ptsH and ptsI Closed in the default model.

4. Octadecenoate transport via proton symport
   H+ [periplasm] + Octadecenoate (n-C18:1) [periplasm] -> H+ [cytosol] + Octadecenoate (n-C18:1) [cytosol]
   Genes: vacJ

5. Glycine betaine transport via proton symport (periplasm)
   Glycine betaine [periplasm] + H+ [periplasm] <-> Glycine betaine [cytosol] + H+ [cytosol]
   Genes: proP

6. Nicotinamide riboside transport
   N Ribosylnicotinamide [periplasm] -> N Ribosylnicotinamide [cytosol]
   Genes: pnuC

7. Octadecanoate transport via proton symport
   H+ [periplasm] + Octadecanoate (n-C18:0) [periplasm] -> H+ [cytosol] + Octadecanoate (n-C18:0) [cytosol]
   Genes: vacJ

8. L-gulonate transport
   L-gulonate [extracellular space] <-> L-gulonate [periplasm]
   Genes: phoE or ompN or ompC

9. L-leucine transport in via sodium symport
   L-Leucine [periplasm] + Sodium [periplasm] <-> L-Leucine [cytosol] + Sodium [cytosol]
   Genes: brnQ

10. Tetradecanoate transport via proton symport
   H+ [periplasm] + Tetradecanoate (n-C14:0) [periplasm] -> H+ [cytosol] + Tetradecanoate (n-C14:0) [cytosol]
   Genes: yfdC

11. Dodecanoate transport via proton symport
   Dodecanoate (n-C12:0) [periplasm] + H+ [periplasm] -> Dodecanoate (n-C12:0) [cytosol] + H+ [cytosol]
   Genes: yfdC

12. Myo-inositol transport
   H+ [periplasm] + Myo-Inositol [periplasm] -> H+ [cytosol] + Myo-Inositol [cytosol]

13. Inositol transport in via proton symport
   H+ [extracellular space] + Myo-Inositol [extracellular space] <-> H+ [cytosol] + Myo-Inositol [cytosol]

14. Tricarballylate transport into periplasm
   Tricarballylate [extracellular space] -> Tricarballylate [periplasm]

15. 4-hydroxy-L-threonine transport
   4-Hydroxy-L-threonine [extracellular space] <-> 4-Hydroxy-L-threonine [periplasm]
   Genes: phoE or ompN or ompC

Genes: fadL, phoE, ompN, ompC, chbA, chbB, chbC, ptsH, ptsI, vacJ, proP, pnuC, brnQ, yfdC

Subsystem: Transport